Candidate Homo sapiens genes, from OCR of the figure and alias matching: SCD, CYP8B1, TF, RXRB, NR1H3

Caption: The mechanistic hypothesis for four hub genes in the PPAR signaling pathway. Abnormally high expression levels of four hub genes result in sorafenib resistance through a cascade reaction in the PPAR pathway.
Paper: Stemness Analysis Uncovers That The Peroxisome Proliferator-Activated Receptor Signaling Pathway Can Mediate Fatty Acid Homeostasis In Sorafenib-Resistant Hepatocellular Carcinoma Cells. Tingze Feng, et al. Front Oncol. 2022;12:912694. PMC9361019, F6
Pathway figure: Stemness Analysis Uncovers That The Peroxisome Proliferator-Activated Receptor Signaling Pathway Can Mediate Fatty Acid Homeostasis In Sorafenib-Resistant Hepatocellular Carcinoma Cells
